Relations of Homo sapiens KCNJ4 in PathBank, through Pathway Commons
Pathway Commons derived these pairs by rule from the database's reactions. Any PMIDs belong to those reactions, and may not test the pair.

KCNJ4 catalyses a step that follows the step catalysed by SLC12A1 [PMID 7629105, 8640224, 9023774, 9230439, 9452476, 9831708 and 53 more].
KCNJ4 catalyses a step that precedes the step catalysed by SLC12A1 [PMID 7629105, 8640224, 9023774, 9230439, 9355073, 9452476 and 55 more].